A KEGG ortholog group

## Reactions catalysed
* Protoporphyrinogen IX + 3 Oxygen <=> Protoporphyrin + 3 Hydrogen peroxide (R03222)
* Coproporphyrinogen III + 3 Oxygen <=> Coproporphyrin III + 3 Hydrogen peroxide (R04178)

## Pathways
* Porphyrin metabolism (map00860)
* Metabolic pathways (map01100)
* Biosynthesis of secondary metabolites (map01110)
* Biosynthesis of cofactors (map01240)

## Modules
* Heme biosynthesis, plants and bacteria, glutamate => heme (M00121)
* Heme biosynthesis, animals and fungi, glycine => heme (M00868)
* Heme biosynthesis, bacteria, glutamyl-tRNA => coproporphyrin III => heme (M00926)

## Diseases
* Hepatic porphyria (H00202)
* Porphyria (H01763)

## Functional classification
* Enzymes > 1. Oxidoreductases > 1.3  Acting on the CH-CH group of donors > 1.3.3  With oxygen as acceptor > 1.3.3.4  protoporphyrinogen oxidase
* Enzymes > 1. Oxidoreductases > 1.3  Acting on the CH-CH group of donors > 1.3.3  With oxygen as acceptor > 1.3.3.15  coproporphyrinogen III oxidase (coproporphyrin-forming)

The ortholog described above: protoporphyrinogen/coproporphyrinogen III oxidase
KEGG ortholog K00231
Symbol: PPOX, hemY
EC: 1.3.3.4, 1.3.3.15

## Genes in model organisms
* Homo sapiens (human): PPOX
* Mus musculus (house mouse): Ppox
* Drosophila melanogaster (fruit fly): Ppox
* Saccharomyces cerevisiae (budding yeast): HEM14
* Arabidopsis thaliana (thale cress): PPOX, HEMG2
* Bacillus subtilis subsp. subtilis 168: hemY
* Rattus norvegicus (rat): Ppox
* Danio rerio (zebrafish): ppox
* Schizosaccharomyces pombe (fission yeast): hem14
* Oryza sativa japonica (Japanese rice): PPO, 4336237
* Mycobacterium tuberculosis H37Rv: hemY

## Cross-references
* COG: COG1232
* GO: 0004729

## References
* Dailey TA and Dailey HA. Human protoporphyrinogen oxidase: expression, purification, and characterization of the cloned enzyme. Protein Sci 5:98-105 (1996) PMID:8771201
* Dailey HA and Dailey TA. Protoporphyrinogen oxidase of Myxococcus xanthus. Expression, purification, and characterization of the cloned enzyme. J Biol Chem 271:8714-8 (1996) PMID:8621504
* Che FS et al. Molecular characterization and subcellular localization of protoporphyrinogen oxidase in spinach chloroplasts. Plant Physiol 124:59-70 (2000) doi:10.1104/pp.124.1.59
* Qin X et al. Structural insight into unique properties of protoporphyrinogen oxidase from Bacillus subtilis. J Struct Biol 170:76-82 (2010) doi:10.1016/j.jsb.2009.11.012
